Organism: Pseudothermotoga lettingae (strain ATCC BAA-301 / DSM 14385 / NBRC 107922 / TMO) (Thermotoga lettingae)

Sub-pathway: L-seryl-tRNA(Sec) from L-serine and tRNA(Sec)
Step 1 of 1: Serine--tRNA ligase, gene serS (Tlet_0230), UniProt A8F3R6, EC 6.1.1.11
  tRNA(Ser) + L-serine + ATP = L-seryl-tRNA(Ser) + AMP + diphosphate + H(+) [RHEA:12292]
  tRNA(Sec) + L-serine + ATP = L-seryl-tRNA(Sec) + AMP + diphosphate + H(+) [RHEA:42580]
  Location: Cytoplasm
  Function: Catalyzes the attachment of serine to tRNA(Ser). Is also able to aminoacylate tRNA(Sec) with serine, to form the misacylated tRNA L-seryl-tRNA(Sec), which will be further converted into selenocysteinyl-tRNA(Sec).
  Evidence for the pathway: by sequence model

Pathway: selenocysteinyl-tRNA(Sec) biosynthesis (aminoacyl-trna biosynthesis) in Pseudothermotoga lettingae (strain ATCC BAA-301 / DSM 14385 / NBRC 107922 / TMO) (Thermotoga lettingae).
